Map: Integrin signaling
KEGG network variation map nt06548, Homo sapiens
Category: Pathway view; Cellular processes

## Members
Integrin alpha1beta1 signaling (N01987): (COL,LAM) -> ITGA1+ITGB1 -> (Adaptor,FAK,Src)
N01988: 
Integrin alpha10beta1 signaling (N01989): COL -> ITGA10+ITGB1 -> (Adaptor,FAK,Src)
Integrin alpha11beta1 signaling (N01996): COL -> ITGA11+ITGB1 -> (Adaptor,FAK,Src)
Integrin alpha3beta1 signaling (N01990): (LAM,RELN,THBS) -> ITGA3+ITGB1 -> (Adaptor,FAK,Src)
Integrin alpha6beta1 signaling (N01991): LAM -> ITGA6+ITGB1 -> (Adaptor,FAK,Src)
Integrin alpha7beta1 signaling (N01997): LAM -> ITGA7+ITGB1 -> (Adaptor,FAK,Src)
Integrin alpha6beta4 signaling (N01992): LAM -> ITGA6+ITGB4 -> (Adaptor,FAK,Src)
Integrin alpha9beta1 signaling (N01974): (VCAM1,OPN,TN,VEGFC/D) -> ITGA9+ITGB1 -> (Adaptor,FAK,Src)
Integrin alpha4beta1 signaling (N01921): (VCAM1,ICAM4,MADCAM1,FN1,OPN,THBS) -> ITGA4+ITGB1 -> (Adaptor,FAK,Src)
Integrin alpha4beta7 signaling (N01973): (MADCAM1,VCAM1,FN1,OPN) -> ITGA4+ITGB7 -> (Adaptor,FAK,Src)
Integrin alphaEbeta2 signaling (N01978): CDH1 -> ITGAE+ITGB7 -> (Adaptor,FAK,Src)
Integrin alphaLbeta2 signaling (N01975): ICAM -> ITGAL+ITGB2 -> (Adaptor,FAK,Src)
Integrin alphaMbeta2 signaling (N01976): (iC3b,FG,ICAM1/4) -> ITGAM+ITGB2 -> (Adaptor,FAK,Src)
Integrin alphaXbeta2 signaling (N01998): (iC3b,FG,ICAM1/4) -> ITGAX+ITGB2 -> (Adaptor,FAK,Src)
Integrin alphaDbeta2 signaling (N01977): (ICAM3,VCAM1,FG,FN1) -> ITGAD+ITGB2 -> (Adaptor,FAK,Src)
Integrin alpha5beta1 signaling (N01980): (FN1,FBN1,DPP,OPN,THBS,LAP) -> ITGA5+ITGB1 -> (Adaptor,FAK,Src)
Integrin alpha8beta1 signaling (N01981): ((NPNT+FRAS1+FREM),FN1,VTN,TN,LAP) -> ITGA8+ITGB1 -> (Adaptor,FAK,Src)
Integrin alphaIIbbeta3 signaling (N01979): (FG,VWF,THBS,FN1,VTN) -> ITGA2B+ITGB3 -> (Adaptor,FAK,Src)
Integrin alphaVbeta1 signaling (N01982): (FN1,VTN,OPN) -> ITGAV+ITGB1 -> (Adaptor,FAK,Src)
Integrin alphaVbeta3 signaling (N01983): (VTN,OPN,VWF,FN1,DMP1,FG,THBS,TN,LAP) -> ITGAV+ITGB3 -> (Adaptor,FAK,Src)
Integrin alphaVbeta5 signaling (N01984): (VTN,BSP,OPN,LAP) -> ITGAV+ITGB5 -> (Adaptor,FAK,Src)
Integrin alphaVbeta6 signaling (N01985): (FN1,TN,DSP,LAP) -> ITGAV+ITGB6 -> (Adaptor,FAK,Src)
Integrin alphaVbeta8 signaling (N01986): (FN1,LAP) -> ITGAV+ITGB8 -> (Adaptor,FAK,Src)

## Cross-references
PATH: hsa04518
